Reactions recorded in BMDB (Bos taurus)

Pyruvic acid + L-Serine <=> Hydroxypyruvic acid + L-Alanine; enzyme: serine--pyruvate aminotransferase
Glycine + Pyruvic acid <=> L-Alanine + Glyoxylic acid; enzyme: serine--pyruvate aminotransferase
L-Asparagine + Water => L-Aspartic acid + Ammonia; enzyme: isoaspartyl peptidase/l-asparaginase
Adenosine triphosphate + L-Asparagine + tRNA(Asn) <=> Adenosine monophosphate + Pyrophosphate + L-Asparaginyl-tRNA(Asn); enzyme: asparagine--trna ligase, cytoplasmic
Fructose 6-phosphate + L-Glutamine => Glucosamine 6-phosphate + L-Glutamic acid; enzyme: glutamine--fructose-6-phosphate aminotransferase [isomerizing] 2
L-Glutamine + Adenosine triphosphate + tRNA(Gln) => Adenosine monophosphate + Pyrophosphate + L-Glutaminyl-tRNA(Gln); enzyme: glutamine--trna ligase
Linoleic acid => Gamma-Linolenic acid; enzyme: acyl-coa 6-desaturase
8,11,14-Eicosatrienoic acid => Arachidonic acid; enzyme: acyl-coa 6-desaturase
N-Acetyl-D-Glucosamine 6-Phosphate + Water => Glucosamine 6-phosphate + Acetic acid; enzyme: n-acetylglucosamine-6-phosphate deacetylase
L-Serine => Pyruvic acid + Ammonia; enzyme: l-serine dehydratase/l-threonine deaminase
L-Threonine => 2-Ketobutyric acid + Ammonia; enzyme: l-serine dehydratase/l-threonine deaminase
NADP + Sorbitol <=> NADPH + Alpha-D-Glucose; enzyme: aldo-keto reductase family 1 member b1
D-Galactose + NAD => Galactitol + NADH; enzyme: aldo-keto reductase family 1 member b1
Glyceraldehyde + NADP <=> Glycerol + NADPH; enzyme: aldo-keto reductase family 1 member b1
Dyspropterin + NADP => 6-Lactoyltetrahydropterin + NADPH; enzyme: aldo-keto reductase family 1 member b1
Fructose 6-phosphate + Adenosine triphosphate => Fructose 1,6-bisphosphate + ADP; enzyme: atp-dependent 6-phosphofructokinase, liver type
D-Fructose 2,6-bisphosphate + Water => Fructose 6-phosphate + Hydrogen phosphate; enzyme: 6-phosphofructo-2-kinase/fructose-2,6-bisphosphatase 1
Dihydroxyacetone phosphate + NADH => Glycerol 3-phosphate + NAD; enzyme: glycerol-3-phosphate dehydrogenase [nad(+)], cytoplasmic
Glycerol 3-phosphate + NAD <=> Dihydroxyacetone phosphate + NADH; enzyme: glycerol-3-phosphate dehydrogenase [nad(+)], cytoplasmic
Thiamine pyrophosphate + Water <=> Thiamine monophosphate + Hydrogen phosphate; enzyme: cancer-related nucleoside-triphosphatase homolog
3-Sulfinoalanine => Hypotaurine + Carbon dioxide; enzyme: acidic amino acid decarboxylase gadl1
Cysteic acid => Taurine + Carbon dioxide; enzyme: acidic amino acid decarboxylase gadl1
S-Adenosylmethionine + 3-Hexaprenyl-4,5-Dihydroxybenzoic acid => S-Adenosylhomocysteine + 3-Hexaprenyl-4-hydroxy-5-methoxybenzoic acid; enzyme: ubiquinone biosynthesis o-methyltransferase, mitochondrial
2-Hexaprenyl-6-methoxy-1,4-benzoquinone + S-Adenosylmethionine => 2-Hexaprenyl-3-methyl-6-methoxy-1,4 benzoquinone + S-Adenosylhomocysteine; enzyme: 2-methoxy-6-polyprenyl-1,4-benzoquinol methylase, mitochondrial
Estrone + Phosphoadenosine phosphosulfate => Estrone sulfate + Adenosine 3',5'-diphosphate; enzyme: sulfotransferase 1e1
Adenosine triphosphate + L-Histidine + tRNA(His) => Adenosine monophosphate + Pyrophosphate + L-Histidyl-tRNA(His); enzyme: histidine--trna ligase, cytoplasmic
Adenosine triphosphate + L-Histidine + tRNA(His) => Adenosine monophosphate + Pyrophosphate + L-Histidyl-tRNA(His); enzyme: histidine--trna ligase, mitochondrial
Lanosterin + NADPH <=> 24,25-Dihydrolanosterol + NADP; enzyme: 24-dehydrocholesterol reductase
4,4-Dimethyl-5a-cholesta-8,24-dien-3-b-ol + NADPH => 4,4-Dimethyl-5a-cholesta-8-en-3b-ol + NADP; enzyme: 24-dehydrocholesterol reductase
Zymosterol intermediate 2 + NADPH => 5a-Cholest-8-en-3b-ol + NADP; enzyme: 24-dehydrocholesterol reductase
5a-Cholesta-7,24-dien-3b-ol + NADPH <=> Lathosterol + NADP; enzyme: 24-dehydrocholesterol reductase
7-Dehydrodesmosterol + NADPH <=> 7-Dehydrocholesterol + NADP; enzyme: 24-dehydrocholesterol reductase
Desmosterol + NADPH <=> Cholesterol + NADP; enzyme: 24-dehydrocholesterol reductase
4,4-Dimethylcholesta-8,14,24-trienol + NADPH => 4,4-Dimethyl-5a-cholesta-8,24-dien-3-b-ol + NADP; enzyme: delta(14)-sterol reductase tm7sf2
Zymosterol intermediate 2 => 5a-Cholesta-7,24-dien-3b-ol; enzyme: ebp cholestenol delta-isomerase
Lathosterol => 5a-Cholest-8-en-3b-ol; enzyme: ebp cholestenol delta-isomerase
7-Dehydrocholesterol + NADPH => Cholesterol + NADP; enzyme: ebp cholestenol delta-isomerase
Inosinic acid + NAD + Water => Xanthylic acid + NADH; enzyme: inosine-5'-monophosphate dehydrogenase 1
NAD + Pyrophosphate => Nicotinamide ribotide + Adenosine triphosphate; enzyme: nicotinamide/nicotinic acid mononucleotide adenylyltransferase 2
Nicotinic acid mononucleotide + Adenosine triphosphate => Nicotinic acid adenine dinucleotide + Pyrophosphate; enzyme: nicotinamide/nicotinic acid mononucleotide adenylyltransferase 2
D-Glyceraldehyde 3-phosphate + Acetaldehyde <=> Deoxyribose 5-phosphate; enzyme: deoxyribose-phosphate aldolase
L-Methionine + Adenosine triphosphate + tRNA(Met) => L-Methionyl-tRNA(Met) + Adenosine monophosphate + Pyrophosphate; enzyme: methionine--trna ligase, mitochondrial